N1y-N2y:*-O3a:C1x+C1x+C1y-C1x+C1x+C1y
KEGG reaction class RC01995 (atom-type changes at the reaction centre, the different atoms and the matched atoms)

Substrate-product pairs:
Senecionine / Senecionine N-oxide

Reactions:
Senecionine + NADPH + H+ + Oxygen <=> Senecionine N-oxide + NADP+ + H2O (R07373)
